T-box(Gly) regulon
Streptococcus equi subsp. zooepidemicus MGCS10565, RegPrecise 3

Biological process: Amino acid metabolism
Effector: Gly-tRNA
Regulator family: RF00230
Regulog: T-box(Gly) - Streptococcaceae
Regulator type: RNA regulatory element
Size: 1 genes in 1 operons
Method: comparative genomics reconstruction; positions are relative to the first gene's start codon

Regulated operons:
Operon glyQ
  Element: TAAACTAACCAATAG... at -356 (score 60.1)
  glyQ (Sez_0486): Glycyl-tRNA synthetase alpha chain (EC 6.1.1.14)
